UDP-N-acetyl-D-glucosamine biosynthesis II

Organisms with evidence: Aedes aegypti, Arabidopsis thaliana col, Candida albicans, Drosophila melanogaster, Homo sapiens, Mus musculus, Rattus norvegicus, Saccharomyces cerevisiae, Sus scrofa
Source: MetaCyc

Reaction steps:
1. D-glucopyranose + ATP => D-glucopyranose 6-phosphate + ADP + H+ (EC 2.7.1.1, 2.7.1.2; GLUCOKIN-RXN)
   enzyme: glucokinase [Streptococcus mutans], encoded by glk (Q8DVE8); activated by Co2+ (allosteric), Mn2+ (allosteric); inhibited by β-D-glucose 6-phosphate (competitive), ADP (noncompetitive)
   enzyme: D-glucopyranose 6-kinase [Homo sapiens], encoded by HK3 (P52790), HK1 (P19367); located in membrane
   enzyme: glucokinase [Escherichia coli], encoded by glk (b2388); inhibited by D-glucosamine, phosphoenolpyruvate (competitive); located in cytosol
   enzyme: hexokinase [Arabidopsis thaliana], encoded by HXK2 (At2g19860), HXK1 (At4g29130)
   enzyme: glucokinase [Saccharomyces cerevisiae], encoded by GLK1 (YCL040W)
   enzyme: glucokinase [Thermotoga maritima], encoded by glk (TM_1469); activated by Co2+ (allosteric), Mn2+ (allosteric), Mg2+ (allosteric)
   enzyme: ATP:D-glucose 6-phosphotransferase [Nicotiana tabacum], encoded by Hxk2 (Q6Q8A5); located in chloroplast stroma
   enzyme: D-glucopyranose 6-kinase [Homo sapiens], encoded by HK2 (P52789); located in mitochondrial outer membrane
   enzyme: α-D-glucopyranose 6-kinase [Homo sapiens], encoded by HK2 (P52789); located in mitochondrial outer membrane
   enzyme: glucokinase [Homo sapiens], encoded by GCK (P35557)
   enzyme: α-D-glucopyranose 6-kinase [Homo sapiens], encoded by HK3 (P52790), HK1 (P19367); located in membrane
   enzyme: glucokinase [Giardia intestinalis], encoded by GL50803_8826 (E2RU42); inhibited by ADP (competitive), β-D-glucose 6-phosphate (competitive)
   enzyme: glucokinase [Bacillus subtilis], encoded by glcK (BSU24850); located in cytosol
2. α-D-glucose 6-phosphate <=> β-D-fructofuranose 6-phosphate (EC 5.3.1.9; PGLUCISOM-RXN)
   enzyme: phosphoglucose isomerase [Arabidopsis thaliana], encoded by PGI1 (At4g24620); located in plastid
   enzyme: glucose-6-phosphate isomerase [Escherichia coli], encoded by pgi (b4025); inhibited by phosphoenolpyruvate (competitive), D-gluconate 6-phosphate; located in cytosol
   enzyme: phosphohexose isomerase, gene not recorded; inhibited by Hg2+, Ni2+, Sr2+, Zn2+, Cd2+, D-gluconate 6-phosphate (competitive), D-ribulose 5-phosphate (competitive), D-ribose 5-phosphate (competitive)
   enzyme: glucose-6-phosphate isomerase [Saccharomyces cerevisiae], encoded by PGI1 (YBR196C)
   enzyme: glucose-6-phosphate isomerase, gene not recorded (protein cytosolic glucose-6-phosphate isomerase)
   enzyme: glucose-6-phosphate isomerase [Spinacia oleracea], encoded by GPIS; located in cytoplasm
   enzyme: glucose-6-phosphate isomerase [Bifidobacterium bifidum], encoded by pgi
   enzyme: glucose-6-phosphate isomerase [Sulfolobus tokodaii], encoded by ST0242 (STK_02420)
   enzyme: glucose-6-phosphate isomerase [Lactobacillus fermentum], encoded by fruI (Q83XM3)
   enzyme: glucose-6-phosphate isomerase [Lactococcus lactis], encoded by pgi (LL2168)
   enzyme: glucose-6-phosphate isomerase [Homo sapiens], encoded by GPI (P06744)
   enzyme: glucose-6-phosphate isomerase [Mycoplasma pneumoniae], encoded by pgi (MPN_250); located in cytosol
   enzyme: glucose-6-phosphate isomerase [Giardia intestinalis], encoded by GL50803_9115 (E2RTY6)
   enzyme: glucose-6-phosphate isomerase [Pyrococcus furiosus], encoded by pgiA (PF0196)
   enzyme: glucose-6-phosphate isomerase [Thermotoga maritima], encoded by pgi (TM_1385)
   enzyme: glucose-6-phosphate isomerase [Mycobacterium tuberculosis], encoded by pgi (Rv0946c); located in inner membrane (sensu Actinobacteria), cytosol
3. L-glutamine + β-D-fructofuranose 6-phosphate <=> L-glutamate + D-glucosamine 6-phosphate (EC 2.6.1.16; L-GLN-FRUCT-6-P-AMINOTRANS-RXN)
   enzyme: L-glutamine—D-fructose-6-phosphate aminotransferase [Escherichia coli], encoded by glmS (b3729); inhibited by N-iodoacetylglucosamine 6-phosphate (irreversible), L-glutamate (competitive), 2-deoxy-2-amino glucitol-6-phosphate (competitive), 6-diazo-5-oxo-L-norleucine (competitive), pyridoxal 5'-phosphate (competitive), diethylpyrocarbonate, iodoacetamide (irreversible), pyridoxal 5'-phosphate, glutarate semialdehyde (irreversible), N3-(4-methoxyfumaroyl)-L-2,3-diaminopropanoate (competitive), L-glutamate-5-semialdehyde (competitive), N-3-fumaroyl-L-2,3-diaminopropanoate (competitive); located in cytosol
   enzyme: D-glucosamine-6-phosphate synthase [Campylobacter jejuni], encoded by ptmF (Q0P8S8) + ptmA (Q0P8S6)
   enzyme: glucosamine:fructose-6-phosphate aminotransferase, gene not recorded
   enzyme: glucosamine-6-phosphate synthase [Candida albicans], encoded by GFA1 (CAALFM_C302280CA); inhibited by UDP-N-acetyl-α-D-glucosamine (noncompetitive)
   enzyme: glutamine:fructose-6-phosphate amidotransferase [Rattus norvegicus], encoded by Gfpt1 (P82808); inhibited by UDP-N-acetyl-α-D-glucosamine (competitive), 5,5'-dithio-bis-2-nitrobenzoate, 4,4'-dithiodipyridine (competitive), 6-diazo-5-oxo-L-norleucine (competitive)
   enzyme: glutamine—fructose-6-phosphate transaminase [Sulfolobus tokodaii], encoded by glmS (STK_21860)
   enzyme: glucosamine-fructose-6-phosphate aminotransferase [Drosophila melanogaster], encoded by Gfat1 (Q9Y093); inhibited by UDP-N-acetyl-α-D-glucosamine
   enzyme: glutamine:fructose-6-phosphate amidotransferase [Homo sapiens], encoded by GFPT1 (Q06210); inhibited by GMP, UDP-N-acetyl-D-galactosamine, CMP, dTMP, UMP, N-acetyl-D-glucosamine 6-phosphate, UDP-N-acetyl-α-D-glucosamine (competitive), AMP, D-glucosamine 6-phosphate (competitive)
   enzyme: L-glutamine-D-fructose-6-phosphate aminotransferase [Arabidopsis thaliana], encoded by GFAT
4. D-glucosamine 6-phosphate + acetyl-CoA => N-acetyl-D-glucosamine 6-phosphate + H+ + coenzyme A (EC 2.3.1.4; GLUCOSAMINEPNACETYLTRANS-RXN)
   enzyme: glucosamine-6-phosphate acetyltransferase, gene not recorded (protein glucosamine 6-phosphate N-acetyltransferase)
   enzyme: glucosamine 6-phosphate N-acetylase [Giardia intestinalis], encoded by GNA (Q868I8); located in cytosol
   enzyme: glucosamine-6-phosphate N-acetyltransferase [Aedes aegypti], encoded by Gna (Q5Q126)
   enzyme: glucosamine-6-phosphate N-acetyltransferase [Saccharomyces cerevisiae], encoded by GNA1 (YFL017C)
   enzyme: glucosamine-6-phosphate acetyltransferase [Mus musculus], encoded by Gnpnat1 (Q9JK38); located in late endosome membrane, Golgi membrane, lysosomal membrane
   enzyme: glucosamine 6-phosphate N-acetylase [Arabidopsis thaliana], encoded by GNA1; located in endoplasmic reticulum
5. N-acetyl-D-glucosamine 6-phosphate <=> N-acetyl-α-D-glucosamine 1-phosphate (EC 5.4.2.3; PHOSACETYLGLUCOSAMINEMUT-RXN)
   enzyme: phosphoacetylglucosamine mutase [Giardia intestinalis], encoded by AGM (Q868I7); cofactors: Mg2+; activated by N-acetyl-D-glucosamine 1,6-bisphosphate; located in cytosol
   enzyme: phosphoacetylglucosamine mutase [Aedes aegypti], encoded by Pagm (Q58I85)
   enzyme: N-acetylglucosamine-phosphate mutase [Saccharomyces cerevisiae], encoded by PCM1 (YEL058W)
   enzyme: phosphoacetylglucosamine mutase [Homo sapiens], encoded by PGM3 (O95394); activated by α-glucose 1,6-bisphosphate
6. UTP + N-acetyl-α-D-glucosamine 1-phosphate + H+ => UDP-N-acetyl-α-D-glucosamine + diphosphate (EC 2.7.7.23; NAG1P-URIDYLTRANS-RXN)
   enzyme: UDP-N-acetylglucosamine pyrophosphorylase [Saccharomyces cerevisiae], encoded by QRI1 (YDL103C)
   enzyme: UDP-N-acetylglucosamine pyrophosphorylase [Giardia intestinalis], encoded by UAP (Q8MUP8); cofactors: Mg2+; located in cytosol
   enzyme: UDP-N-acetylglucosamine pyrophosphorylase [Aedes aegypti], encoded by Uap (Q6GW02)
   enzyme: UDP-N-acetylglucosamine diphosphorylase [Sulfolobus tokodaii], encoded by ST0452 (STK_04520); cofactors: Mg2+
   enzyme: N-acetylglucosamine-1-phosphate uridyltransferase [Escherichia coli], encoded by glmU (b3730); cofactors: Mg2+; located in cytosol
   enzyme: UDP-N-acetylglucosamine pyrophosphorylase, gene not recorded (protein UDP-N-acetylglucosamine pyrophosphorylase subunit); activated by Zn2+, Ni2+, Co2+, Mg2+, Mn2+, Cu2+, Fe2+
   enzyme: N-acetylglucosamine-1-phosphate uridylyltransferase [Arabidopsis thaliana], encoded by AT2G35020.1 (At2g35020)

Genes (41): glk, HK3, HK1, HXK2, GLK1, Hxk2, HK2, GCK, GL50803_8826, HXK1, glcK, PGI1, pgi, GPIS, ST0242, fruI, GPI, GL50803_9115, pgiA, glmS, ptmF, ptmA, GFA1, Gfpt1, Gfat1, GFPT1, GFAT, GNA, Gna, GNA1, Gnpnat1, AGM, Pagm, PCM1, PGM3, QRI1, UAP, Uap, ST0452, glmU, AT2G35020.1

Identifier: UDPNACETYLGALSYN-PWY
Synonyms: UDP-N-acetylgalactosamine biosynthesis; hexosamine biosynthetic pathway
Pathway class: UDP-N-acetyl-D-glucosamine Biosynthesis
Part of: chitin biosynthesis
Expected taxonomic range: Eukaryota
References: PMID 20559485, 14555471, 16408321

Summary:
In both eukaryotes and prokaryotes, sugar and amino sugar residues are converted to sugar nucleotides prior to their incorporation into structural polysaccharides via UDP-sugar transferases. In this pathway, UDP-N-acetyl-D-glucosamine (UDP-GlcNAc) is the amino sugar nucleotide donor of N-acetyl-D-glucosamine (GlcNAc) residues for the biosynthesis of glycosylated proteins and cell surface structures. Two variations of this pathway exist, one in eukaryotes and one in prokaryotes. In the eukaryotic pathway shown here, fructose-6-phosphate produced during glycolysis (see pathway glycolysis III (from glucose)) is transaminated and isomerized to glucosamine-6-phosphate, followed by acetylation to N-acetyl-D-glucosamine-6-phosphate, isomerization to N-acetyl-D-glucosamine-1-phosphate, and uridylation to UDP-GlcNAc. In prokaryotes, the first and last reactions are similar to those of eukaryotes, but in the second and third reactions, glucosamine-6-phosphate is isomerized to glucosamine-1-phosphate, followed by its N acetylation to N-acetyl-D-glucosamine-1-phosphate (see pathway UDP-N-acetyl-D-glucosamine biosynthesis I). Reviewed in [PMID 16408321].

In eukaryotes this cytosolic pathway is highly regulated. UDP-GlcNAc donates GlcNAc residues for the biosynthesis of several classes of compounds, including N-linked glycans (see pathway protein N-glycosylation (eukaryotic, high mannose)), glycosylphosphatidylinositol (GPI)-anchored proteins, glycolipids, and chitin, a homopolymer of GlcNac (in [PMID 14555471]). This pathway has been well studied both genetically and biochemically in yeast. The first committed, rate-limiting, step in hexosamine de novo biosynthesis is catalyzed by glucosamine-6-phosphate synthase (glutamine-fructose-6-phosphate amidotransferase). It is essentially irreversible and is regulated at the transcriptional and posttranslational levels, including feedback inhibition by UDP-GlcNAc (reviewed in [PMID 16408321]).

In some bacteria, some fungi (but not yeast), and metazoa, UDP-GlcNAc can be converted to UDP-N-acetyl-D-galactosamine by UDP-N-acetyl-D-glucosamine 4-epimerase. N-acetyl-D-galactosamine is a component of several different kinds of cell surface structures and glycosylated proteins (see pathway UDP-N-acetyl-D-galactosamine biosynthesis I). A UDP-N-acetylglucosamine 2-epimerase (EC 5.1.3.14) produces UDP-N-acetyl-D-mannosamine for N-glycosylated mannoprotein biosynthesis. Reviewed in [PMID 16408321].
